Relations of Homo sapiens MAN2B1 in HumanCyc, through Pathway Commons
The pairs below are inferred automatically from reactions and complexes. Any citations are for those, not for the pair itself.

MAN2B1 catalyses a step that precedes the step catalysed by GLYCTK; GRHPR [PMID 16756993]; MPI; PMM1; PMM2.
MAN2B1 controls consumption of 2-O-(6-phospho-alpha-D-mannosyl)-D-glycerate; alpha-D-mannoside.
MAN2B1 controls production of D-glycerate; D-mannopyranose 6-phosphate(2-); alpha-D-mannose.